Organism: Homo sapiens

Regulation collected from pathway and interaction resources:
1. AR (Androgen receptor) regulates transcription of [this gene product] [HTRIdb; PMID 20610535]

Intercellular roles and location: cell surface, extracellular, intracellular, plasma membrane, receptor, transmembrane, transporter

Target: SLC16A12
Identifier: Q6ZSM3
Protein name: Monocarboxylate transporter 12